SOS2
Organism: Homo sapiens
Identifier: Q07890
Protein name: Son of sevenless homolog 2

Regulation collected from pathway and interaction resources:
GRB2 (Growth factor receptor-bound protein 2) activates SOS2 [BioGRID, DOMINO, HINT, HPRD, InnateDB, IntAct, KEGG-MEDICUS, LMPID, Lit-BM-17, NetPath, SIGNOR, SPIKE, Wang; PMID 7629138, 17474147, 14679214, 21706016, 33961781, 9199344, 10940929, 20936779, 21988832, 19380743, 10359574, 14764585, 19531499, 21779497, 17145710]
EGFR (Epidermal growth factor receptor) activates SOS2 [HINT, HPRD, Lit-BM-17, NetPath, PhosphoPoint, SPIKE, Wang; PMID 24658140, 25402006, 10675333, 18271526, 19531499, 23956138, 24797263]
CBL (E3 ubiquitin-protein ligase CBL) acts on SOS2 [ACSN, NetPath; PMID 10514377, 17635922, 19531499]
CBLB (E3 ubiquitin-protein ligase CBL-B) acts on SOS2 [ACSN, NetPath; PMID 10514377, 17635922, 19531499]
SHC1 (SHC-transforming protein 1) activates SOS2 [Cui2007, HPRD, KEGG-MEDICUS, NetPath, SPIKE, Wang; PMID 10675333, 19531499, 9199344]
ABL1 (Tyrosine-protein kinase ABL1) acts on SOS2 [DOMINO, HPRD, PhosphoPoint, SPIKE; PMID 17474147, 14679214]
Signalling regulators without a cited paper, each activates SOS2: FGFR1, FGFR2, FGFR3, FGFR4, INSRR, PDGFRA, PDGFRB [Wang]; GAB1, GAB2, PTPN11, SHC2, SHC3, SHC4 [KEGG-MEDICUS]
AR (Androgen receptor) regulates transcription of SOS2 [HTRIdb; PMID 20610535]
FOXP3 (Forkhead box protein P3) regulates transcription of SOS2 [HTRIdb; PMID 20554955]
hsa-miR-148a targets the mRNA of SOS2 [miRTarBase; PMID 32667746]
Binding partners, no direction known: CD2AP [HPRD, SPIKE; PMID 14679214, 17145710]; CRK [DOMINO, HINT, IntAct, Lit-BM-17, SPIKE; PMID 17474147, 33961781, 19380743]; CRKL [HPRD, NetPath, SPIKE, Wang; PMID 8943292]; EGF [ACSN, NetPath; PMID 17673906, 19531499]; FYN [DOMINO, SPIKE; PMID 17474147]; NCK1 [DOMINO, HINT, IntAct, SPIKE; PMID 17474147, 33961781]; PACSIN3 [HPRD, SPIKE; PMID 14679214, 17145710]; PIK3R1 [DOMINO, NetPath, SPIKE; PMID 17474147, 19531499]; PLCG1 [DOMINO, HINT, HPRD, InnateDB, IntAct, Lit-BM-17, NetPath, SPIKE, Wang; PMID 17474147, 10940929]; SNX18 [HPRD, SPIKE; PMID 14679214, 17145710]; SNX9 [HPRD, SPIKE; PMID 14679214, 17145710]; SRC [DOMINO, SPIKE; PMID 17474147]

Intercellular roles and location: intracellular
NetPath pathways: B cell receptor (BCR); Epidermal growth factor receptor (EGFR); T Cell Receptor (TCR); Tumor necrosis factor (TNF) alpha